Regulation of heart looping enabled by flt4 Drer
GO-CAM causal activity model. Organism: Danio rerio.
Gene products: flt4

Activities:
1. activity of flt4 [mutant phenotype: PMID 38713105]
   is causally upstream of or within regulation of heart looping [mutant phenotype: PMID 38713105]